Pathway: glycosylphosphatidylinositol-anchor biosynthesis
Organism: Eremothecium gossypii (strain ATCC 10895 / CBS 109.51 / FGSC 9923 / NRRL Y-1056) (Yeast) (Ashbya gossypii)

Class: Glycolipid biosynthesis

Member: Phosphatidylinositol N-acetylglucosaminyltransferase ERI1 subunit, gene ERI1 (ABR192C-A), UniProt Q75D30
  Location: Endoplasmic reticulum membrane; Multi-pass membrane protein
  Function: Probable component of the GPI-GlcNAc transferase (GPI-GnT) complex in the endoplasmic reticulum, a complex that catalyzes transfer of GlcNAc from UDP-GlcNAc to an acceptor phosphatidylinositol, the first step in the production of GPI-anchors for cell surface proteins.
Member: GPI mannosyltransferase 3, gene GPI10 (ADL281C), UniProt Q75BG9, EC 2.4.1.-
  Location: Endoplasmic reticulum membrane; Multi-pass membrane protein
  Function: Mannosyltransferase involved in glycosylphosphatidylinositol-anchor biosynthesis. Transfers the third mannose to Man2-GlcN-acyl-PI during GPI precursor assembly (By similarity).
Member: Glycosylphosphatidylinositol anchor biosynthesis protein 11, gene GPI11 (AAL059W), UniProt Q75EY7
  Location: Endoplasmic reticulum membrane; Multi-pass membrane protein
  Function: Acts in the GPI biosynthetic pathway between GlcNAc-PI synthesis and GPI transfer to protein.
Member: GPI ethanolamine phosphate transferase 3, gene GPI13 (AGR126C), UniProt Q74ZS2, EC 2.-.-.-
  Location: Endoplasmic reticulum membrane; Multi-pass membrane protein
  Function: Involved in glycosylphosphatidylinositol-anchor biosynthesis. Transfers ethanolamine phosphate to the GPI third mannose which links the GPI-anchor to the C-terminus of the proteins by an amide bond. Involved in cell wall biosynthesis (By similarity).
Member: GPI mannosyltransferase 1, gene GPI14 (ACR034W), UniProt Q75C82, EC 2.4.1.-
  Location: Endoplasmic reticulum membrane; Multi-pass membrane protein
  Function: Mannosyltransferase involved in glycosylphosphatidylinositol-anchor biosynthesis. Transfers the first alpha-1,4-mannose to GlcN-acyl-PI during GPI precursor assembly. Required for cell wall integrity (By similarity).
Member: GPI mannosyltransferase 2, gene GPI18 (AER005C), UniProt Q757K7, EC 2.4.1.-
  Location: Endoplasmic reticulum membrane; Multi-pass membrane protein
  Function: Mannosyltransferase involved in glycosylphosphatidylinositol-anchor biosynthesis. Transfers the second mannose to the glycosylphosphatidylinositol during GPI precursor assembly (By similarity).
Member: Phosphatidylinositol N-acetylglucosaminyltransferase subunit GPI19, gene GPI19 (AER333C), UniProt Q756D4, EC 2.4.1.198
  a 1,2-diacyl-sn-glycero-3-phospho-(1D-myo-inositol) + UDP-N-acetyl-alpha-D-glucosamine = a 6-(N-acetyl-alpha-D-glucosaminyl)-1-(1,2-diacyl-sn-glycero-3-phospho)-1D-myo-inositol + UDP + H(+) [RHEA:14789]
  Location: Endoplasmic reticulum membrane; Multi-pass membrane protein
  Function: Part of the complex catalyzing the transfer of N-acetylglucosamine from UDP-N-acetylglucosamine to phosphatidylinositol, the first step of GPI biosynthesis. Involved in cell wall biosynthesis (By similarity).
Member: GPI-anchored wall transfer protein 1, gene GWT1 (AFR094C), UniProt Q754I2, EC 2.3.-.-
  Location: Endoplasmic reticulum membrane; Multi-pass membrane protein
  Function: Probable acetyltransferase, which acetylates the inositol ring of phosphatidylinositol during biosynthesis of GPI-anchor.
Member: GPI ethanolamine phosphate transferase 2, gene LAS21 (AEL166C), UniProt Q758B8, EC 2.-.-.-
  Location: Endoplasmic reticulum membrane; Multi-pass membrane protein
  Function: Ethanolamine phosphate transferase involved in glycosylphosphatidylinositol-anchor biosynthesis. Transfers ethanolamine phosphate to the GPI second mannose (By similarity).
Member: GPI ethanolamine phosphate transferase 1, gene MCD4 (AEL113C), UniProt Q757X5, EC 2.-.-.-
  Location: Endoplasmic reticulum membrane; Multi-pass membrane protein
  Function: Ethanolamine phosphate transferase involved in glycosylphosphatidylinositol-anchor biosynthesis. Transfers ethanolamine phosphate to the first alpha-1,4-linked mannose of the glycosylphosphatidylinositol precursor of GPI-anchor (By similarity).
Member: Protein PBN1, gene PBN1 (AFR733W), UniProt Q751U2
  Location: Endoplasmic reticulum membrane; Single-pass type III membrane protein
  Function: Required for proper folding and/or the stability of a subset of proteins in the endoplasmic reticulum. Component of glycosylphosphatidylinositol-mannosyltransferase 1 which transfers the first of the 4 mannoses in the GPI-anchor precursors during GPI-anchor biosynthesis. Probably acts by stabilizing the mannosyltransferase GPI14 (By similarity).
Member: GPI mannosyltransferase 4, gene SMP3 (AFR395C), UniProt Q753C1, EC 2.4.1.-
  Location: Endoplasmic reticulum membrane; Multi-pass membrane protein
  Function: Alpha-1,2-mannosyltransferase involved in glycosylphosphatidylinositol-anchor biosynthesis. Transfers a fourth mannose to trimannosyl-GPIs during GPI precursor assembly. The presence of a fourth mannose in GPI is essential in fungi (By similarity).
